Proposed transcriptional regulation model for the SmMYB39‐SmbHLH51‐SmMTB111‐SmTTG1 module synergistically regulates both phenolic and diterpenoid biosynthetic pathways in S
A novel synergistic regulatory mechanism involving the MYB39‐MYB111‐bHLH51‐TTG1 module in the phenolic and diterpenoid biosynthetic pathways of Salvia miltiorrhiza
. Bingcong Xing, et al. Plant Biotechnol J. 2025 Oct;23(10). PMC12483964, F8

Proposed transcriptional regulation model for the SmMYB39‐SmbHLH51‐SmMTB111‐SmTTG1 module synergistically regulates both phenolic and diterpenoid biosynthetic pathways in S. miltiorrhiza. JA signalling promotes the biosynthesis of both PAs and TAs in S. miltiorrhiza, inducing the transcription of SmbHLH51, SmMYB111 and SmTTG1, which facilitates the formation of the SmMBW complex. The SmMBW complex positively regulates the accumulation of both PAs and TAs by activating the expression of SmC4H1 and SmKSL1. SmMYB39 serves as a negative regulator of PAs and TAs biosynthesis and its expression is suppressed by JA. SmMYB39 interacts with SmbHLH51, SmMYB111 and SmTTG1 to prevent SmMBW formation and inhibits the activation of SmMBW on SmC4H1 and SmKSL1. Additionally, SmMYB39 interacts with SmJAZ1, which is induced by JA. It is speculated that the interaction between SmMYB39 and SmJAZ1 prevents the interaction between SmMYB39 and SmMBW. However, this mechanism requires further investigation. In summary, the SmMYB39‐SmMBW module mediating JA signalling and synergistically regulating the biosynthesis of two types of secondary metabolites in S. miltiorrhiza is constructed
